# Zur regulon

Organism: Mesorhizobium loti MAFF303099
Source: RegPrecise 3
Regulator type: Transcription factor
Regulation mode: repressor
Size: 3 genes in 1 operons
Method: comparative genomics reconstruction; positions are relative to the first gene's start codon

Regulated operons:
Operon znuC-znuB-znuA
  Site: CTAATGTAATAACATCACATATC at -69 (score 5.8)
  znuC (mll8315): Zinc ABC transporter, ATP-binding protein ZnuC
  znuB (mll8314): Zinc ABC transporter, inner membrane permease protein ZnuB
  znuA (mll8313): Zinc ABC transporter, periplasmic-binding protein ZnuA

Biological process: Zinc homeostasis
Effector: Zinc ion, (Zn2+)
Regulator family: FUR
Regulator locus tag: mll3299
Regulog: Zur - Rhizobiales
